MNXR118883: ecdysone 26-hydroxylase

Reaction: 20-hydroxyecdysonate (MNXM147753) + 3 an oxidized flavin (MNXM729100) + 4 H2O (WATER) = 3 a reduced flavin (MNXM728238) + 20-hydroxyecdysone (MNXM733386) + 3 O2 (MNXM735438)
Not balanced or not checked.
EC numbers: 1.14.14

The same reaction in each source database:
- MetaCyc RXN-14736 (ecdysone 26-hydroxylase): 20-hydroxyecdysone + 3 a reduced [NADPH-hemoprotein reductase] + 3 dioxygen => 20-hydroxyecdysonate + 3 an oxidized [NADPH-hemoprotein reductase] + 4 H2O + H+
